A KEGG ortholog group

## Pathways
  Epithelial cell signaling in Helicobacter pylori infection (map05120)

## Modules
  Helicobacter pylori pathogenicity signature, cagA pathogenicity island (M00564)

Name of this ortholog: cytotoxicity-associated immunodominant antigen
KEGG ortholog K15842
Symbol: cagA

## References
  Hatakeyama M. SagA of CagA in Helicobacter pylori pathogenesis. Curr Opin Microbiol 11:30-7 (2008) doi:10.1016/j.mib.2007.12.003
  Blomstergren A et al. Comparative analysis of the complete cag pathogenicity island sequence in four Helicobacter pylori isolates. Gene 328:85-93 (2004) doi:10.1016/j.gene.2003.11.029
